Organism: Homo sapiens

Regulation collected from pathway and interaction resources:
1. hsa-miR-4796-5p targets the mRNA of [this gene product] [miRTarBase; PMID 37460775]
2. Binding partners, no direction known: GTPBP3 [HPRD, HuRI, SPIKE; PMID 16189514, 16713569]

Intercellular roles and location: intracellular

Target: PARP11
Identifier: Q9NR21
Protein name: Protein mono-ADP-ribosyltransferase PARP11